Organism: Francisella tularensis subsp. novicida U112
EC: 2.5.1.55
Domains: DAHP_synth_1 (PF00793)

## Pathways
3-deoxy-D-manno-octulosonate biosynthesis; Lipopolysaccharide biosynthesis (map00540)

## Associated metabolites
Lipopolysaccharide

## Gene Ontology
Biological process: keto-3-deoxy-D-manno-octulosonic acid biosynthetic process
Cellular component: cytoplasm
Molecular function: 3-deoxy-8-phosphooctulonate synthase activity

## References
PMID 17550600

Protein: 2-dehydro-3-deoxyphosphooctonate aldolase (gene KDSA, UniProt A0Q5J1, HMDBP13816); also called 3-deoxy-D-manno-octulosonic acid 8-phosphate synthase, KDO-8-phosphate synthase, Phospho-2-dehydro-3-deoxyoctonate aldolase, KDO 8-P synthase, KDOPS